YBL100W-A (SGD:S000002148)
Organism: Saccharomyces cerevisiae S288C
Type: Gene Ontology causal activity model

Annotated activities:
- YBL100W-A has RNA binding [sequence similarity: PMID 9582191]
- YBL100W-A acts in retrotransposition [sequence similarity: PMID 9582191]
Other statements:
- YBL100W-A (located in retrotransposon nucleocapsid) [sequence similarity: PMID 9582191]